Caption: Pathway for post-COVID-19 clinical care in KSA
Paper: Virtual post-COVID-19 clinics in Saudi Arabia: navigating the effect of the pandemic with a national project. Faisal Alenezi, et al. Front Public Health. 2025;13(NA). PMC12343649, F1
Pathway figure: Virtual post-COVID-19 clinics in Saudi Arabia: navigating the effect of the pandemic with a national project
